Model showing fusion inhibitors in SNARE-mediated membrane fusion
Synip Arrests Soluble N-Ethylmaleimide-sensitive Factor Attachment Protein Receptor (SNARE)-dependent Membrane Fusion as a Selective Target Membrane SNARE-binding Inhibitor. Haijia Yu, et al. J Biol Chem. 2013 Jun 28;288(26):18885-18893. PMC3696664, FIGURE 7

Model showing fusion inhibitors in SNARE-mediated membrane fusion. In synaptic neurotransmitter release, the fusion regulator Munc18-1 binds to the syntaxin monomer and blocks the formation of the t-SNARE complex on the plasma membrane. Complexin, on the other hand, recognizes the partially zippered trans-SNARE complex and arrests fusion at a late step of the fusion pathway. Our research established that synip negatively regulates the vesicle fusion reaction of GLUT4 exocytosis by binding the t-SNARE complex and preventing the initiation of trans-SNARE assembly. The regulatory mechanism of synip is distinct from how Munc18-1 and complexin arrest vesicle fusion. It should be noted that, in addition to their inhibitory functions, Munc18-1 and complexin also positively regulate membrane fusion.

Text mining of the figure suggests these Homo sapiens genes: STXBP4, STXBP1, SLC2A4
